EC 1.1.99.42: 4-pyridoxate dehydrogenase

Class: Oxidoreductases (EC 1.-.-.-) > Acting on the CH-OH group of donors (EC 1.1.-.-) > With other acceptors (EC 1.1.99.-)
Reaction catalysed:
- 4-pyridoxate + A = 5-formyl-3-hydroxy-2-methylpyridine-4-carboxylate + AH2
Rhea reactions: 4-pyridoxate + A = 5-formyl-3-hydroxy-2-methylpyridine-4-carboxylate + AH2 (RHEA:17085)
Comments:
- The enzyme, characterized from the bacteria Pseudomonas sp. MA-1 and Mesorhizobium loti, participates in the degradation of pyridoxine (vitamin B6).
- It is membrane bound and contains FAD.
- The enzyme has been assayed in vitro in the presence of the artificial electron acceptor dichloroindophenol (DCPIP).
Cofactors recorded on its proteins: FAD (1)
Pathways recorded on its proteins:
- Cofactor degradation; B6 vitamer degradation (1)

Swiss-Prot proteins (1 in 1 organisms):
- Mesorhizobium japonicum (strain LMG 29417 / CECT 9101 / MAFF 303099) (Mesorhizobium loti (strain MAFF 303099)): padh1 (Q988C9)
